One subsystem of iCHOv1, a genome-scale metabolic model of Cricetulus griseus: 286 reactions and 36 genes (part 2 of 2).

- Cis-aconitate(3-); (1Z)-prop-1-ene-1,2,3-tricarboxylat [cytosol] + Isocitrate [mitochondria] ⇌ Cis-aconitate(3-); (1Z)-prop-1-ene-1,2,3-tricarboxylat [mitochondria] + Isocitrate [cytosol]. Mitochondrial Carrier (MC) TCDB:2.A.29.7.2, no gene assigned.
- Cis-aconitate(3-); (1Z)-prop-1-ene-1,2,3-tricarboxylat [mitochondria] + Succinate [cytosol] ⇌ Cis-aconitate(3-); (1Z)-prop-1-ene-1,2,3-tricarboxylat [cytosol] + Succinate [mitochondria]. Mitochondrial Carrier (MC) TCDB:2.A.29.7.2, no gene assigned.
- Cis-aconitate(3-); (1Z)-prop-1-ene-1,2,3-tricarboxylat [mitochondria] + L-Malate [cytosol] ⇌ Cis-aconitate(3-); (1Z)-prop-1-ene-1,2,3-tricarboxylat [cytosol] + L-Malate [mitochondria]. Mitochondrial Carrier (MC) TCDB:2.A.29.7.2, no gene assigned.
- Cis-aconitate(3-); (1Z)-prop-1-ene-1,2,3-tricarboxylat [mitochondria] + Oxalate [cytosol] ⇌ Cis-aconitate(3-); (1Z)-prop-1-ene-1,2,3-tricarboxylat [cytosol] + Oxalate [mitochondria]. Mitochondrial Carrier (MC) TCDB:2.A.29.7.2, no gene assigned.
- Cis-aconitate(3-); (1Z)-prop-1-ene-1,2,3-tricarboxylat [cytosol] + 2-Oxoglutarate [mitochondria] + H+ [cytosol] → Cis-aconitate(3-); (1Z)-prop-1-ene-1,2,3-tricarboxylat [mitochondria] + 2-Oxoglutarate [cytosol] + H+ [mitochondria]. Mitochondrial Carrier (MC) TCDB:2.A.29.7.2, no gene assigned.
- Cis-aconitate(3-); (1Z)-prop-1-ene-1,2,3-tricarboxylat [mitochondria] + Phosphoenolpyruvate [cytosol] ⇌ Cis-aconitate(3-); (1Z)-prop-1-ene-1,2,3-tricarboxylat [cytosol] + Phosphoenolpyruvate [mitochondria]. Mitochondrial Carrier (MC) TCDB:2.A.29.7.2, no gene assigned.
- Cis-aconitate(3-); (1Z)-prop-1-ene-1,2,3-tricarboxylat [cytosol] + H+ [cytosol] + Succinate [mitochondria] → Cis-aconitate(3-); (1Z)-prop-1-ene-1,2,3-tricarboxylat [mitochondria] + H+ [mitochondria] + Succinate [cytosol]. Mitochondrial Carrier (MC) TCDB:2.A.29.7.2, no gene assigned.
- Phosphate [mitochondria] + Succinate [cytosol] ⇌ Phosphate [cytosol] + Succinate [mitochondria]. Succinate transport  mitochondrial, encoded by Slc25a10.
- Sulfate [mitochondria] + Succinate [cytosol] ⇌ Sulfate [cytosol] + Succinate [mitochondria]. Mitochondrial Carrier (MC) TCDB:2.A.29.2.2, no gene assigned.
- L-Malate [cytosol] + Sulfate [mitochondria] ⇌ L-Malate [mitochondria] + Sulfate [cytosol]. Malate:sulfate antiport, mitochondrial, encoded by Slc25a10.
- Citrate [cytosol] + L-Malate [mitochondria] ⇌ Citrate [mitochondria] + L-Malate [cytosol]. Citrate transport  mitochondrial, encoded by Slc25a1.
- Citrate [cytosol] + Phosphoenolpyruvate [mitochondria] ⇌ Citrate [mitochondria] + Phosphoenolpyruvate [cytosol]. Citrate transport  mitochondrial, encoded by Slc25a1.
- Citrate [cytosol] + Succinate [mitochondria] ⇌ Citrate [mitochondria] + Succinate [cytosol]. Mitochondrial Carrier (MC) TCDB:2.A.29.7.2, no gene assigned.
- Citrate [cytosol] + Isocitrate [mitochondria] ⇌ Citrate [mitochondria] + Isocitrate [cytosol]. Citrate transport  mitochondrial, no gene assigned.
- Citrate [mitochondria] + Oxalate [cytosol] ⇌ Citrate [cytosol] + Oxalate [mitochondria]. Mitochondrial Carrier (MC) TCDB:2.A.29.7.2, no gene assigned.
- 2-Oxoglutarate [mitochondria] + Citrate [cytosol] + H+ [cytosol] → 2-Oxoglutarate [cytosol] + Citrate [mitochondria] + H+ [mitochondria]. Mitochondrial Carrier (MC) TCDB:2.A.29.7.2, no gene assigned.
- 2-Oxoglutarate [cytosol] + Phosphate [mitochondria] ⇌ 2-Oxoglutarate [mitochondria] + Phosphate [cytosol]. Mitochondrial Carrier (MC) TCDB:2.A.29.2.7, no gene assigned.
- 2-Oxoglutarate [mitochondria] + Reduced glutathione [cytosol] ⇌ 2-Oxoglutarate [cytosol] + Reduced glutathione [mitochondria]. Mitochondrial Carrier (MC) TCDB:2.A.29.2.1, no gene assigned.
- Reduced glutathione [cytosol] + Phosphate [mitochondria] ⇌ Reduced glutathione [mitochondria] + Phosphate [cytosol]. Mitochondrial Carrier (MC) TCDB:2.A.29.2.7, no gene assigned.
- 2-Oxoglutarate [mitochondria] + H+ [cytosol] + Isocitrate [cytosol] → 2-Oxoglutarate [cytosol] + H+ [mitochondria] + Isocitrate [mitochondria]. Mitochondrial Carrier (MC) TCDB:2.A.29.7.2, no gene assigned.
- Isocitrate [mitochondria] + L-Malate [cytosol] ⇌ Isocitrate [cytosol] + L-Malate [mitochondria]. Dicarboxylate/tricarboxylate carrier (mal:icit), mitochondrial, no gene assigned.
- Isocitrate [mitochondria] + Succinate [cytosol] ⇌ Isocitrate [cytosol] + Succinate [mitochondria]. Mitochondrial Carrier (MC) TCDB:2.A.29.7.2, no gene assigned.
- Isocitrate [mitochondria] + Oxalate [cytosol] ⇌ Isocitrate [cytosol] + Oxalate [mitochondria]. Mitochondrial Carrier (MC) TCDB:2.A.29.7.2, no gene assigned.
- H+ [cytosol] + Isocitrate [cytosol] + Succinate [mitochondria] → H+ [mitochondria] + Isocitrate [mitochondria] + Succinate [cytosol]. Mitochondrial Carrier (MC) TCDB:2.A.29.7.2, no gene assigned.
- Isocitrate [mitochondria] + Phosphoenolpyruvate [cytosol] ⇌ Isocitrate [cytosol] + Phosphoenolpyruvate [mitochondria]. Mitochondrial Carrier (MC) TCDB:2.A.29.7.2, no gene assigned.
- H+ [cytosol] + Isocitrate [cytosol] + L-Malate [mitochondria] → H+ [mitochondria] + Isocitrate [mitochondria] + L-Malate [cytosol]. Mitochondrial Carrier (MC) TCDB:2.A.29.7.2, no gene assigned.
- L-Malate [cytosol] + Sulfite [mitochondria] ⇌ L-Malate [mitochondria] + Sulfite [cytosol]. Malate:sulfite antiport, mitochondrial, encoded by Slc25a10.
- L-Malate [cytosol] + Thiosulfate [mitochondria] ⇌ L-Malate [mitochondria] + Thiosulfate [cytosol]. Malate:thiosulfate antiport, mitochondrial, encoded by Slc25a10.
- L-Malate [cytosol] + Phosphate [mitochondria] ⇌ L-Malate [mitochondria] + Phosphate [cytosol]. Malate transport  mitochondrial, encoded by Slc25a10.
- Cis-aconitate(3-); (1Z)-prop-1-ene-1,2,3-tricarboxylat [cytosol] + H+ [cytosol] + L-Malate [mitochondria] → Cis-aconitate(3-); (1Z)-prop-1-ene-1,2,3-tricarboxylat [mitochondria] + H+ [mitochondria] + L-Malate [cytosol]. Mitochondrial Carrier (MC) TCDB:2.A.29.7.2, no gene assigned.
- Sulfite [mitochondria] + Succinate [cytosol] ⇌ Sulfite [cytosol] + Succinate [mitochondria]. Mitochondrial Carrier (MC) TCDB:2.A.29.2.2, no gene assigned.
- Citrate [cytosol] + H+ [cytosol] + Succinate [mitochondria] → Citrate [mitochondria] + H+ [mitochondria] + Succinate [cytosol]. Mitochondrial Carrier (MC) TCDB:2.A.29.7.2, no gene assigned.
- H+ [cytosol] + Isocitrate [cytosol] + Oxalate [mitochondria] → H+ [mitochondria] + Isocitrate [mitochondria] + Oxalate [cytosol]. Mitochondrial Carrier (MC) TCDB:2.A.29.7.2, no gene assigned.
- Oxalate [cytosol] + Phosphate [mitochondria] ⇌ Oxalate [mitochondria] + Phosphate [cytosol]. Mitochondrial Carrier (MC) TCDB:2.A.29.2.7, no gene assigned.
- Citrate [cytosol] + H+ [cytosol] + Oxalate [mitochondria] → Citrate [mitochondria] + H+ [mitochondria] + Oxalate [cytosol]. Mitochondrial Carrier (MC) TCDB:2.A.29.7.2, no gene assigned.
- Cis-aconitate(3-); (1Z)-prop-1-ene-1,2,3-tricarboxylat [cytosol] + H+ [cytosol] + Oxalate [mitochondria] → Cis-aconitate(3-); (1Z)-prop-1-ene-1,2,3-tricarboxylat [mitochondria] + H+ [mitochondria] + Oxalate [cytosol]. Mitochondrial Carrier (MC) TCDB:2.A.29.7.2, no gene assigned.
- Ammonium [cytosol] ⇌ Ammonium [mitochondria]. NH3 mitochondrial transport, no gene assigned.
- Putrescine [mitochondria] ⇌ Putrescine [cytosol]. Active transport, no gene assigned.
- Thymine [cytosol] → Thymine [mitochondria]. Postulated transport reaction, no gene assigned.
- 3-Phospho-D-glycerate [mitochondria] → 3-Phospho-D-glycerate [cytosol]. Postulated transport reaction, no gene assigned.
- Bicarbonate [cytosol] ⇌ Bicarbonate [mitochondria]. Free diffusion, no gene assigned.
- DGMP [mitochondria] → DGMP [cytosol]. Facilitated diffusion, no gene assigned.
- 3alpha,7alpha,26-Trihydroxy-5beta-cholestane [mitochondria] ⇌ 3alpha,7alpha,26-Trihydroxy-5beta-cholestane [cytosol]. Postulated transport reaction, no gene assigned.
- Folate [cytosol] → Folate [mitochondria]. Facilitated diffusion, no gene assigned.
- Pantetheine [mitochondria] ⇌ Pantetheine [cytosol]. Facilitated diffusion, no gene assigned.
- 5,6-Dihydrothymine [mitochondria] → 5,6-Dihydrothymine [cytosol]. Facilitated diffusion, no gene assigned.
- L-Tyrosine [cytosol] → L-Tyrosine [mitochondria]. Vesicular transport, no gene assigned.
- DTMP [cytosol] ⇌ DTMP [mitochondria]. Facilitated diffusion, no gene assigned.
- Propanoyl-CoA [cytosol] ⇌ Propanoyl-CoA [mitochondria]. Propanoyl-CoA transport, mitochondria, no gene assigned.
- L-Alanine [cytosol] → L-Alanine [mitochondria]. Alanine transport from mitochondia to cytoplasm, no gene assigned.
- L-Serine [cytosol] ⇌ L-Serine [mitochondria]. Transport reaction, no gene assigned.
- L-Methionine [cytosol] → L-Methionine [mitochondria]. Methionine transport, mitochondria, no gene assigned.
- L-Cysteine [cytosol] → L-Cysteine [mitochondria]. Transport reaction, no gene assigned.
- L-Threonine [cytosol] → L-Threonine [mitochondria]. Transport reaction, no gene assigned.
- Reduced thioredoxin [cytosol] → Reduced thioredoxin [mitochondria]. Active transport, no gene assigned.
- Octadecenoyl-CoA (n-C18:1CoA) [cytosol] ⇌ Octadecenoyl-CoA (n-C18:1CoA) [mitochondria]. Postulated transport reaction, no gene assigned.
- Hexadecenoyl-CoA (n-C16:1CoA) [cytosol] ⇌ Hexadecenoyl-CoA (n-C16:1CoA) [mitochondria]. Postulated transport reaction, no gene assigned.
- Glycerol 3-phosphate [cytosol] + Phosphate [mitochondria] → Glycerol 3-phosphate [mitochondria] + Phosphate [cytosol]. Major Facilitator(MFS) TCDB:2.A.1.4.7, no gene assigned.
- L 2 Aminoadipate 6 semialdehyde [cytosol] + L 2 Aminoadipate [mitochondria] ⇌ L 2 Aminoadipate 6 semialdehyde [mitochondria] + L 2 Aminoadipate [cytosol]. Postulated transport reaction, no gene assigned.
- L-Arginine [cytosol] + H+ [mitochondria] ⇌ L-Arginine [mitochondria] + H+ [cytosol]. Arginine mitochondrial transport via ornithine carrier, encoded by Slc25a15 or LOC100758204.
- L-Arginine [mitochondria] + H+ [cytosol] + L-Lysine [cytosol] → L-Arginine [cytosol] + H+ [mitochondria] + L-Lysine [mitochondria]. Mitochondrial Carrier (MC) TCDB:2.A.29.19.1, no gene assigned.
- L-Arginine [cytosol] + L-Citrulline [mitochondria] + H+ [cytosol] → L-Arginine [mitochondria] + L-Citrulline [cytosol] + H+ [mitochondria]. Mitochondrial Carrier (MC) TCDB:2.A.29.19.1, no gene assigned.
- L-Arginine [mitochondria] + H+ [cytosol] + Ornithine [cytosol] → L-Arginine [cytosol] + H+ [mitochondria] + Ornithine [mitochondria]. Mitochondrial Carrier (MC) TCDB:2.A.29.19.1, no gene assigned.
- L-Arginine [cytosol] + H+ [cytosol] + L-Lysine [mitochondria] → L-Arginine [mitochondria] + H+ [mitochondria] + L-Lysine [cytosol]. Mitochondrial Carrier (MC) TCDB:2.A.29.19.1, no gene assigned.
- L-Arginine [mitochondria] + H+ [cytosol] + L-Histidine [cytosol] → L-Arginine [cytosol] + H+ [mitochondria] + L-Histidine [mitochondria]. Mitochondrial Carrier (MC) TCDB:2.A.29.19.1, no gene assigned.
- L-Arginine [cytosol] + H+ [cytosol] + Ornithine [mitochondria] → L-Arginine [mitochondria] + H+ [mitochondria] + Ornithine [cytosol]. Mitochondrial Carrier (MC) TCDB:2.A.29.19.1, encoded by Slc25a15 or LOC100758204.
- L-Arginine [mitochondria] + L-Citrulline [cytosol] + H+ [cytosol] → L-Arginine [cytosol] + L-Citrulline [mitochondria] + H+ [mitochondria]. Mitochondrial Carrier (MC) TCDB:2.A.29.19.1, no gene assigned.
- L-Arginine [cytosol] + H+ [cytosol] + L-Histidine [mitochondria] → L-Arginine [mitochondria] + H+ [mitochondria] + L-Histidine [cytosol]. Mitochondrial Carrier (MC) TCDB:2.A.29.19.1, no gene assigned.
- H+ [cytosol] + L-Histidine [cytosol] → H+ [mitochondria] + L-Histidine [mitochondria]. Histidine mitochondrial transport via proton symport, no gene assigned.
- L-Citrulline [cytosol] + H+ [cytosol] + L-Histidine [mitochondria] → L-Citrulline [mitochondria] + H+ [mitochondria] + L-Histidine [cytosol]. Mitochondrial Carrier (MC) TCDB:2.A.29.19.1, no gene assigned.
- L-Citrulline [mitochondria] + H+ [cytosol] ⇌ L-Citrulline [cytosol] + H+ [mitochondria]. Citrulline mitochondrial transport via proton antiport, encoded by Slc25a15 or LOC100758204.
- L-Citrulline [mitochondria] ⇌ L-Citrulline [cytosol]. Citrulline transport via diffusion, mitochondria, encoded by Slc25a15 or LOC100758204.
- L-Citrulline [cytosol] + H+ [cytosol] + Ornithine [mitochondria] ⇌ L-Citrulline [mitochondria] + H+ [mitochondria] + Ornithine [cytosol]. Ornithine mitochondrial transport exchange with citruline, encoded by Slc25a15 or LOC100758204.
- L-Citrulline [cytosol] + Ornithine [mitochondria] ⇌ L-Citrulline [mitochondria] + Ornithine [cytosol]. Mitochondrial Carrier (MC) TCDB:2.A.29.19.1, no gene assigned.
- L-Citrulline [mitochondria] + H+ [cytosol] + L-Lysine [cytosol] → L-Citrulline [cytosol] + H+ [mitochondria] + L-Lysine [mitochondria]. Mitochondrial Carrier (MC) TCDB:2.A.29.19.1, no gene assigned.
- L-Citrulline [cytosol] + H+ [cytosol] + L-Lysine [mitochondria] → L-Citrulline [mitochondria] + H+ [mitochondria] + L-Lysine [cytosol]. Mitochondrial Carrier (MC) TCDB:2.A.29.19.1, no gene assigned.
- L-Citrulline [mitochondria] + H+ [cytosol] + L-Histidine [cytosol] → L-Citrulline [cytosol] + H+ [mitochondria] + L-Histidine [mitochondria]. Mitochondrial Carrier (MC) TCDB:2.A.29.19.1, no gene assigned.
- H+ [cytosol] + L-Histidine [mitochondria] → H+ [mitochondria] + L-Histidine [cytosol]. Mitochondrial Carrier (MC) TCDB:2.A.29.19.1, no gene assigned.
- H+ [cytosol] + L-Histidine [cytosol] + L-Lysine [mitochondria] → H+ [mitochondria] + L-Histidine [mitochondria] + L-Lysine [cytosol]. Mitochondrial Carrier (MC) TCDB:2.A.29.19.1, no gene assigned.
- H+ [cytosol] + L-Histidine [mitochondria] + L-Lysine [cytosol] → H+ [mitochondria] + L-Histidine [cytosol] + L-Lysine [mitochondria]. Mitochondrial Carrier (MC) TCDB:2.A.29.19.1, no gene assigned.
- H+ [cytosol] + L-Histidine [cytosol] + Ornithine [mitochondria] → H+ [mitochondria] + L-Histidine [mitochondria] + Ornithine [cytosol]. Mitochondrial Carrier (MC) TCDB:2.A.29.19.1, no gene assigned.
- H+ [cytosol] + L-Histidine [mitochondria] + Ornithine [cytosol] → H+ [mitochondria] + L-Histidine [cytosol] + Ornithine [mitochondria]. Mitochondrial Carrier (MC) TCDB:2.A.29.19.1, encoded by LOC100758204.
- H+ [cytosol] + Ornithine [mitochondria] ⇌ H+ [mitochondria] + Ornithine [cytosol]. Ornithine mitochondrial transport via proton antiport, encoded by Slc25a15 or LOC100758204.
- H+ [cytosol] + L-Lysine [mitochondria] + Ornithine [cytosol] → H+ [mitochondria] + L-Lysine [cytosol] + Ornithine [mitochondria]. Mitochondrial Carrier (MC) TCDB:2.A.29.19.1, no gene assigned.
- H+ [mitochondria] + L-Lysine [cytosol] ⇌ H+ [cytosol] + L-Lysine [mitochondria]. Lysine mitochondrial transport via ornithine carrier, encoded by Slc25a15 or LOC100758204.
- H+ [cytosol] + L-Lysine [cytosol] + Ornithine [mitochondria] → H+ [mitochondria] + L-Lysine [mitochondria] + Ornithine [cytosol]. Mitochondrial Carrier (MC) TCDB:2.A.29.19.1, no gene assigned.
- DADP [cytosol] + DCDP [mitochondria] ⇌ DADP [mitochondria] + DCDP [cytosol]. DADP transport via dCDP antiport, no gene assigned.
- DADP [cytosol] + DGDP [mitochondria] ⇌ DADP [mitochondria] + DGDP [cytosol]. DADP transport via dGDP antiport, no gene assigned.
- DADP [mitochondria] + DUTP [cytosol] → DADP [cytosol] + DUTP [mitochondria]. DUTP transport via dADP antiport, no gene assigned.
- ADP [mitochondria] + DADP [cytosol] → ADP [cytosol] + DADP [mitochondria]. DADP transport via ADP antiport, no gene assigned.
- DADP [mitochondria] + DTTP [cytosol] → DADP [cytosol] + DTTP [mitochondria]. DTTP transport via dADP antiport, no gene assigned.
- ATP [mitochondria] + DADP [cytosol] → ATP [cytosol] + DADP [mitochondria]. DADP transport via ATP antiport, no gene assigned.
- DADP [mitochondria] + DCTP [cytosol] → DADP [cytosol] + DCTP [mitochondria]. DCTP transport via dADP antiport, no gene assigned.
- DADP [cytosol] + DUDP [mitochondria] ⇌ DADP [mitochondria] + DUDP [cytosol]. DADP transport via dUDP antiport, no gene assigned.
- DADP [mitochondria] + DGTP [cytosol] → DADP [cytosol] + DGTP [mitochondria]. DGTP transport via dADP antiport, no gene assigned.
- DADP [cytosol] + DTDP [mitochondria] ⇌ DADP [mitochondria] + DTDP [cytosol]. DADP transport via dTDP antiport, no gene assigned.
- DADP [mitochondria] + DATP [cytosol] → DADP [cytosol] + DATP [mitochondria]. Deoxynucleotide carrier (datp), mitochondrial, no gene assigned.
- DTDP [mitochondria] + DUDP [cytosol] ⇌ DTDP [cytosol] + DUDP [mitochondria]. DUDP transport via dTDP antiport, no gene assigned.
- ATP [mitochondria] + DTDP [cytosol] → ATP [cytosol] + DTDP [mitochondria]. DTDP transport via ATP antiport, no gene assigned.
- DGDP [mitochondria] + DTDP [cytosol] ⇌ DGDP [cytosol] + DTDP [mitochondria]. DTDP transport via dGTP antiport, no gene assigned.
- DGDP [mitochondria] + DUDP [cytosol] ⇌ DGDP [cytosol] + DUDP [mitochondria]. DUDP transport via dGDP antiport, no gene assigned.
- DCDP [cytosol] + DGDP [mitochondria] ⇌ DCDP [mitochondria] + DGDP [cytosol]. DCDP transport via dGDP antiport, no gene assigned.
- DCDP [mitochondria] + DUDP [cytosol] ⇌ DCDP [cytosol] + DUDP [mitochondria]. DUDP transport via dCDP antiport, no gene assigned.
- DCDP [mitochondria] + DTDP [cytosol] ⇌ DCDP [cytosol] + DTDP [mitochondria]. DTDP transport via dCDP antiport, no gene assigned.
- ADP [mitochondria] + DCDP [cytosol] → ADP [cytosol] + DCDP [mitochondria]. DCDP transport via ADP antiport, no gene assigned.
- DATP [cytosol] + DCDP [mitochondria] → DATP [mitochondria] + DCDP [cytosol]. DATP transport via dCDP antiport, no gene assigned.
- ATP [mitochondria] + DCDP [cytosol] → ATP [cytosol] + DCDP [mitochondria]. DCDP transport via ATP antiport, no gene assigned.
- DCDP [mitochondria] + DUTP [cytosol] → DCDP [cytosol] + DUTP [mitochondria]. DUTP transport via dCDP antiport, no gene assigned.
- DCDP [mitochondria] + DTTP [cytosol] → DCDP [cytosol] + DTTP [mitochondria]. DTTP transport via dCDP antiport, no gene assigned.
- DCDP [mitochondria] + DCTP [cytosol] → DCDP [cytosol] + DCTP [mitochondria]. Deoxynucleotide carrier (dctp), mitochondrial, no gene assigned.
- DCDP [mitochondria] + DGTP [cytosol] → DCDP [cytosol] + DGTP [mitochondria]. DGTP transport via dCDP antiport, no gene assigned.
- DTDP [mitochondria] + DUTP [cytosol] → DTDP [cytosol] + DUTP [mitochondria]. DUTP transport via dTDP antiport, no gene assigned.
- ADP [mitochondria] + DTDP [cytosol] → ADP [cytosol] + DTDP [mitochondria]. DTDP transport via ADP antiport, no gene assigned.
- DTDP [mitochondria] + DTTP [cytosol] → DTDP [cytosol] + DTTP [mitochondria]. Deoxynucleotide carrier (dttp), mitochondrial, no gene assigned.
- DATP [cytosol] + DTDP [mitochondria] → DATP [mitochondria] + DTDP [cytosol]. DATP transport via dTDP antiport, no gene assigned.
- DGTP [cytosol] + DTDP [mitochondria] → DGTP [mitochondria] + DTDP [cytosol]. DGTP transport via dTDP antiport, no gene assigned.
- DUDP [mitochondria] + DUTP [cytosol] → DUDP [cytosol] + DUTP [mitochondria]. DUTP transport via dUDP antiport, no gene assigned.
- ADP [mitochondria] + DUDP [cytosol] → ADP [cytosol] + DUDP [mitochondria]. DUDP transport via ADP antiport, no gene assigned.
- DTTP [cytosol] + DUDP [mitochondria] → DTTP [mitochondria] + DUDP [cytosol]. DTTP transport via dUDP antiport, no gene assigned.
- ATP [mitochondria] + DUDP [cytosol] → ATP [cytosol] + DUDP [mitochondria]. DUDP transport via ATP antiport, no gene assigned.
- DATP [cytosol] + DUDP [mitochondria] → DATP [mitochondria] + DUDP [cytosol]. DATP transport via dUDP antiport, no gene assigned.
- DCTP [cytosol] + DUDP [mitochondria] → DCTP [mitochondria] + DUDP [cytosol]. DCTP transport via dUDP antiport, no gene assigned.
- DGTP [cytosol] + DUDP [mitochondria] → DGTP [mitochondria] + DUDP [cytosol]. DGTP transport via dUDP antiport, no gene assigned.
- ATP [mitochondria] + DGDP [cytosol] → ATP [cytosol] + DGDP [mitochondria]. DGDP transport via ATP antiport, no gene assigned.
- DGDP [mitochondria] + DUTP [cytosol] → DGDP [cytosol] + DUTP [mitochondria]. DUTP transport via dGDP antiport, no gene assigned.
- ADP [mitochondria] + DGDP [cytosol] → ADP [cytosol] + DGDP [mitochondria]. Mitochondrial Carrier (MC) TCDB:2.A.29.16.1, no gene assigned.
- DGDP [mitochondria] + DTTP [cytosol] → DGDP [cytosol] + DTTP [mitochondria]. DTTP transport via dGDP antiport, no gene assigned.
- DCTP [cytosol] + DGDP [mitochondria] → DCTP [mitochondria] + DGDP [cytosol]. DCTP transport via dGDP antiport, no gene assigned.
- DGDP [mitochondria] + DGTP [cytosol] → DGDP [cytosol] + DGTP [mitochondria]. DGTP transport via dGDP antiport, no gene assigned.
- DATP [cytosol] + DGDP [mitochondria] → DATP [mitochondria] + DGDP [cytosol]. DATP transport via dGDP antiport, no gene assigned.
- 2-Oxobutanoate [cytosol] + H+ [cytosol] → 2-Oxobutanoate [mitochondria] + H+ [mitochondria]. TCDB:2.A.1.13.5 TCDB:2.A.1.13.1, no gene assigned.
- 2-Oxobutanoate [mitochondria] + H+ [cytosol] → 2-Oxobutanoate [cytosol] + H+ [mitochondria]. TCDB:2.A.1.13.5 TCDB:2.A.1.13.1, no gene assigned.
- H+ [cytosol] + L-Phenylalanine [cytosol] → H+ [mitochondria] + L-Phenylalanine [mitochondria]. Phenylalanine mitochondrial transport via proton symport, no gene assigned.
- H+ [cytosol] + L-Phenylalanine [mitochondria] → H+ [mitochondria] + L-Phenylalanine [cytosol]. Transport reaction, no gene assigned.

Subsystem: TRANSPORT, MITOCHONDRIAL